Phosphatidylinositol metabolism in Mycolicibacterium smegmatis (strain ATCC 700084 / mc(2)155) (Mycobacterium smegmatis)

Class: Phospholipid metabolism

Member: Polyprenol-phosphate-mannose-dependent alpha-(1-2)-phosphatidylinositol mannoside mannosyltransferase, gene MSMEG_4247, UniProt A0R036, EC 2.4.1.-
  Location: Cell membrane; Multi-pass membrane protein
  Function: Responsible for the addition of alpha-(1-2) mannose branches to the linear mannan core on the biosynthetic pathway to mature Lipoarabinomannan (LAM).
Member: Probable monoacyl phosphatidylinositol tetramannoside-binding protein LpqW, gene MSMEG_5130, UniProt A0R2I8
  Function: May directly or indirectly regulate the accessibility of the key branch point intermediate, monoacyl phosphatidylinositol tetramannoside (AcPIM4), to the elongating alpha-1,6 mannosyltransferases which could regulate the lipoarabinomannans (LAMs) biosynthesis.
Member: GDP-mannose-dependent alpha-mannosyltransferase, gene mgtA (MSMEG_1113), UniProt A0QRG8, EC 2.4.1.-
  Function: Catalyzes the addition of a mannose residue from GDP-D-mannose to GlcAGroAc2 to generate 1,2-di-O-C16/C18:1-(alpha-D-mannopyranosyl)-(1-4)-(alpha-D-glucopyranosyluronic acid)-(1-3)-glycerol(ManGlcAGroAc2).
Member: Phosphatidylinositol mannoside acyltransferase, gene patA (MSMEG_2934), UniProt A0QWG5, EC 2.3.1.265
  a 2,6-O-bis(alpha-D-mannopyranosyl)-1-phosphatidyl-1D-myo-inositol + an acyl-CoA = a 2-O-(alpha-D-mannosyl)-6-O-(6-O-acyl-alpha-D-mannosyl)-1-phosphatidyl-1D-myo-inositol + CoA [RHEA:52436] PMID:24810911
  a 1,2-diacyl-sn-glycero-3-phospho-[alpha-D-mannopyranosyl-(1<->6)-D-myo-inositol] + an acyl-CoA = a 1,2-diacyl-sn-glycero-3-phospho-[alpha-D-6-acyl-mannopyranosyl-(1<->6)-D-myo-inositol] + CoA [RHEA:47412] PMID:24810911
  Location: Cell inner membrane; Peripheral membrane protein; Cytoplasmic side
  Function: Catalyzes the transfer of a palmitoyl moiety from palmitoyl-CoA to the 6-position of the mannose ring linked to the 2-position of myo-inositol in phosphatidyl-myo-inositol monomannoside (PIM1) or dimannoside (PIM2).
  Evidence for the pathway: experimental (PMID:12851411)
Member: Phosphatidyl-myo-inositol mannosyltransferase, gene pimA (MSMEG_2935), UniProt A0QWG6, EC 2.4.1.345
  a 1,2-diacyl-sn-glycero-3-phospho-(1D-myo-inositol) + GDP-alpha-D-mannose = a 1,2-diacyl-sn-glycero-3-phospho-[alpha-D-mannopyranosyl-(1<->6)-D-myo-inositol] + GDP + H(+) [RHEA:47368] PMID:12068013, PMID:19638342
  Cofactors: Mg(2+)
  Location: Cell membrane; Peripheral membrane protein; Cytoplasmic side
  Function: Involved in the biosynthesis of phosphatidyl-myo-inositol mannosides (PIM) which are early precursors in the biosynthesis of lipomannans (LM) and lipoarabinomannans (LAM). Catalyzes the addition of a mannosyl residue from GDP-D-mannose (GDP-Man) to the position 2 of the carrier lipid phosphatidyl-myo-inositol (PI) to generate a phosphatidyl-myo-inositol bearing an alpha-1,2-linked mannose residue (PIM1) (PubMed:12068013, PubMed:19520856, PubMed:19638342). In contrary to PimB, the mannosyltransferase PimA is unable to transfer a mannose residue to the position 6 of the phosphatidyl-myo-inositol of PIM1 (PubMed:19638342).
  Evidence for the pathway: curator inference (PMID:19638342)
Member: GDP-mannose-dependent alpha-(1-6)-phosphatidylinositol monomannoside mannosyltransferase, gene pimB (MSMEG_4253), UniProt A0R043, EC 2.4.1.346
  a 1,2-diacyl-sn-glycero-3-phospho-[alpha-D-mannopyranosyl-(1<->6)-D-myo-inositol] + GDP-alpha-D-mannose = a 2,6-O-bis(alpha-D-mannopyranosyl)-1-phosphatidyl-1D-myo-inositol + GDP + H(+) [RHEA:52440] PMID:19638342
  a 1,2-diacyl-sn-glycero-3-phospho-[alpha-D-6-acyl-mannopyranosyl-(1<->6)-D-myo-inositol] + GDP-alpha-D-mannose = a 2-O-(alpha-D-mannosyl)-6-O-(6-O-acyl-alpha-D-mannosyl)-1-phosphatidyl-1D-myo-inositol + GDP + H(+) [RHEA:52444] PMID:19638342
  Function: Involved in the biosynthesis of phosphatidyl-myo-inositol mannosides (PIM) which are early precursors in the biosynthesis of lipomannans (LM) and lipoarabinomannans (LAM) (PubMed:10531370, PubMed:19638342). Catalyzes the addition of a mannosyl residue from GDP-D-mannose (GDP-Man) to the position 6 of a phosphatidyl-myo-inositol bearing an alpha-1,2-linked mannose residue (PIM1) to generate phosphatidyl-myo-inositol bearing alpha-1,2- and alpha-1,6-linked mannose residues (Ac1PIM2) (PubMed:19638342). PimB also catalyzes the addition of a mannosyl residue from GDP-Man to the position 6 of phosphatidyl-myo-inositol bearing an acylated alpha-1,2-linked mannose residue (Ac1PIM1) to generate monoacylated phosphatidyl-myo-inositol bearing alpha-1,2- and alpha-1,6-linked mannose residues (Ac1PIM2) (PubMed:19638342). The addition of the second mannosyl residue by PimB preferentially occurs before the acylation of the mannosyl residue transferred by PimA. Also able to transfer a mannosyl residue from GDP-Man to the position 6 of a phosphatidyl-myo-inositol (PI), but this reaction is very slow (PubMed:19638342).
  Evidence for the pathway: curator inference (PMID:19638342)
Member: Polyprenol-phosphate-mannose-dependent alpha-(1-2)-phosphatidylinositol pentamannoside mannosyltransferase, gene pimE (MSMEG_5149), UniProt A0R2K8, EC 2.4.1.-
  Location: Cell membrane; Multi-pass membrane protein
  Function: Catalyzes the alpha-1,2 addition of a mannose residue from polyprenol-phosphate-mannose (PPM) to a monoacyl phosphatidylinositol tetramannoside (AcPIM4) to generate a monoacyl phosphatidylinositol pentamannoside (AcPIM5).
  Evidence for the pathway: experimental (PMID:16803893)
